MTCO1P12 (Homo sapiens): relations recorded in Comparative Toxicogenomics Database

MTCO1P12 is affected by 2,3,7,8-tetrachlorodibenzodioxine [PMID 30096437]; aristolochic acid A [PMID 33212167]; bisphenol A [PMID 33670352].